1,2-dihexanoyl-sn-glycero-3-phosphocholine + 1,2-diheptanoyl-sn-glycero-3-phosphocholine = 1-heptanoyl-2-hexanoyl-sn-glycero-3-phosphocholine + 1-hexanoyl-2-heptanoyl-sn-glycero-3-phosphocholine
Rhea reaction RHEA:54484

Left side:
- 1,2-dihexanoyl-sn-glycero-3-phosphocholine: CHEBI:138194; formula C20H40NO8P, charge 0; SMILES CCCCCC(=O)OC[C@H](COP(=O)([O-])OCC[N+](C)(C)C)OC(=O)CCCCC
- 1,2-diheptanoyl-sn-glycero-3-phosphocholine: CHEBI:138195; formula C22H44NO8P, charge 0; SMILES CCCCCCC(=O)OC[C@H](COP(=O)([O-])OCC[N+](C)(C)C)OC(=O)CCCCCC
Right side:
- 1-heptanoyl-2-hexanoyl-sn-glycero-3-phosphocholine: CHEBI:138198; formula C21H42NO8P, charge 0; SMILES CCCCCCC(=O)OC[C@H](COP(=O)([O-])OCC[N+](C)(C)C)OC(=O)CCCCC
- 1-hexanoyl-2-heptanoyl-sn-glycero-3-phosphocholine: CHEBI:138197; formula C21H42NO8P, charge 0; SMILES CCCCCCC(=O)O[C@H](COC(=O)CCCCC)COP(=O)([O-])OCC[N+](C)(C)C
Reaction SMILES (left to right): CCCCCC(=O)OC[C@H](COP(=O)([O-])OCC[N+](C)(C)C)OC(=O)CCCCC.CCCCCCC(=O)OC[C@H](COP(=O)([O-])OCC[N+](C)(C)C)OC(=O)CCCCCC>>CCCCCCC(=O)OC[C@H](COP(=O)([O-])OCC[N+](C)(C)C)OC(=O)CCCCC.CCCCCCC(=O)O[C@H](COC(=O)CCCCC)COP(=O)([O-])OCC[N+](C)(C)C
Status: approved, chemically balanced.

Enzymes curated in Swiss-Prot (1 proteins, 1 organisms):
- Homo sapiens (Human): PLAAT2, Phospholipase A and acyltransferase 2 (Q9NWW9; physiological direction left-to-right; experimental; PMID:22605381)

Literature: PMID:22605381
